MNXR182695: ALCOHOL-DEHYDROGENASE-NADP+-RXN.c.cornexp.CPD-8693_NAD_NADH_PHYTOL

Reaction: NADH + abieta-7,13-dien-18-al = phytol + NAD(+)
Not balanced or not checked.
Compounds:
- NADH (MNXM10; chebi:57945), C21H27N7O14P2, charge -2, SMILES NC(=O)C1=CN([C@@H]2O[C@H](COP(=O)([O-])OP(=O)([O-])OC[C@H]3O[C@@H](N4C=NC5=C4N=CN=C5N)[C@H](O)[C@@H]3O)[C@@H](O)[C@H]2O)C=CC1
- abieta-7,13-dien-18-al (MNXM490943; chebi:29509), C20H30O, charge 0, SMILES CC(C)C1=CC2=CC[C@@H]3[C@](C)(CCC[C@@]3(C)C=O)[C@H]2CC1
- phytol (MNXM2712; chebi:17327), C20H40O, charge 0, SMILES C/C(=C\CO)CCC[C@H](C)CCC[C@H](C)CCCC(C)C
- NAD(+) (MNXM8; chebi:57540), C21H26N7O14P2, charge -1, SMILES NC(=O)C1=CC=C[N+]([C@@H]2O[C@H](COP(=O)([O-])OP(=O)([O-])OC[C@H]3O[C@@H](N4C=NC5=C4N=CN=C5N)[C@H](O)[C@@H]3O)[C@@H](O)[C@H]2O)=C1
EC numbers: 1.1.1.71 (alcohol dehydrogenase [NAD(P)(+)])

The same reaction in each source database:
- ModelSEED rxn39030 (ALCOHOL-DEHYDROGENASE-NADP+-RXN.c.cornexp.CPD-8693_NAD_NADH_PHYTOL): NAD + Phytol = NADH + 9 H+ + Abietal
